Automatic matches of the figure's words to Homo sapiens gene names (unchecked): PHF5A, SF3B1, SF3B3, U2AF2, U2AF1, SRSF2
Automatic matches of the figure's words to Mus musculus gene names (unchecked): Phf5a, Sf3b1, Sf3b3, U2af2, U2af1, Srsf2

Caption: Splicing catalysis, the spliceosome assembly pathway, and mechanisms of splice site selection. A, Diagram of an intron, 2 flanking exons, U1 and U2 snRNP, associated RNA binding proteins, and U2 snRNA, and the sequential reactions involved in removal of an intron. The U2 snRNP complex and U2AF complex recognize the BPS and 3′ss, respectively, which is an essential step for removing introns from pre‐mRNA. Accessory splicing regulatory proteins are also involved in splicing. B, Classification of alternative RNA splicing
Paper: Aberrant RNA splicing and therapeutic opportunities in cancers. Hirofumi Yamauchi, et al. Cancer Sci. 2022 Feb;113(2):373-381. PMC8819303, F2
Pathway figure: Aberrant RNA splicing and therapeutic opportunities in cancers
